Relations of Homo sapiens UGT1A7 in Comparative Toxicogenomics Database, through Pathway Commons
This database curates links between chemicals and genes. Its gene-to-gene pairs are inferred by rule, often only because both genes are linked to the same chemical, so the cited papers may not show a direct effect.

UGT1A7 catalyses a step that follows the step catalysed by AKR1C3 [PMID 15117964, 15502008, 19010312, 20036328]; CGB3 [PMID 15117964, 15502008, 22429990]; CGB5 [PMID 15117964, 15502008, 22429990]; CGB8 [PMID 15117964, 15502008, 22429990]; CYP19A1 [PMID 9435150, 15117964, 15502008, 16024248, 16030167, 16054388 and 4 more]; CYP1A1 [PMID 15117964, 15310245, 15502008, 16167840, 17279779, 32198085]; CYP1A2 [PMID 12401345, 15117964, 15155557, 15310245, 15502008, 16167840 and 13 more]; CYP1B1 [PMID 14557274, 15310245, 17279779, 19666078]; CYP2C19 [PMID 9714305, 15117964, 15310245, 15502008, 17279779]; FSHB [PMID 15117964, 15502008, 17028438, 18535249, 29273543]; HSD17B1 [PMID 15117964, 15502008, 16054388, 18855374]; HSD17B12 [PMID 15117964, 15502008, 16166196, 17280614, 17641292]; HSD17B2 [PMID 15117964, 15502008, 16054388]; HSD17B4 [PMID 15117964, 15502008, 16054388]; HSD17B7 [PMID 15117964, 15502008, 16054388]; IGF2 [PMID 15117964, 15502008, 24055520]; SLC22A1 [PMID 14557274, 15502008, 24947867]; SLC22A11 [PMID 12388633, 15117964]; SLC22A6 [PMID 12388633, 14557274, 15117964, 15843492, 21244849]; SLC22A7 [PMID 12388633, 15117964]; SLC22A8 [PMID 14557274, 21244849]; SLC22A9 [PMID 12388633, 15117964, 15843492]; SLCO1A2 [PMID 14557274, 15502008, 24947867]; SLCO1B1 [PMID 14557274, 15502008, 24947867]; SLCO1B3 [PMID 14557274, 15502008, 24947867].
UGT1A7 catalyses a step that follows the step catalysed by SLCO2A1 [PMID 14557274, 15502008, 24947867]; SLCO2B1 [PMID 14557274, 15502008, 24947867]; SLCO5A1 [PMID 14557274, 15502008, 24947867]; TGFB1 [PMID 15117964, 15502008, 18635743]; TNF [PMID 15117964, 15502008, 16030167].
UGT1A7 controls consumption of (S)-naringenin [PMID 14557274]; 1-Hydroxypyrene [PMID 15802387]; 17beta-estradiol [PMID 15117964, 15502008]; 2',4,4',6'-tetrahydroxychalcone [PMID 14557274]; 2',5'-Dihydroxychalcone [PMID 14557274]; 2-hydroxy-17beta-estradiol [PMID 15117964]; 2-hydroxyestrone [PMID 15117964]; 2-methoxy-17beta-estradiol [PMID 15117964]; 3-phenylpropionic acid [PMID 15117964]; 4-hydroxyestrone [PMID 9264550, 15117964]; 4-methylumbelliferone [PMID 15502008, 15802387, 24728488, 25393417, 33290829]; 4-nitrophenol [PMID 9264550, 15502008, 15802387, 24728488]; Grepafloxacin [PMID 15769885]; N-hydroxy-PhIP [PMID 15310245]; Resveratrol [PMID 23965644]; Sitafloxacin [PMID 15769885]; Thymol [PMID 14557274]; acetylsalicylic acid [PMID 15117964]; alizarin [PMID 14557274]; anthracene-1,8,9-triol [PMID 15117964]; anthraflavic acid [PMID 14557274]; anthrarobin [PMID 14557274]; apigenin [PMID 14557274]; benzene [PMID 17479406]; benzo[a]pyrene [PMID 14557274, 15502008].
UGT1A7 controls consumption of bergomottin [PMID 14557274]; biochanin A [PMID 14557274]; caffeic acid [PMID 15117964]; calycosin [PMID 25044472]; capsaicin [PMID 14557274]; chlorogenic acid [PMID 15117964]; chrysen-6-ol [PMID 7786300]; chrysin [PMID 14557274, 15502008]; clofibric acid [PMID 15117964]; coumestrol [PMID 14557274]; curcumin [PMID 14557274]; daidzein [PMID 14557274]; dibenzo[a,l]pyrene [PMID 21780761]; diclofenac [PMID 15117964, 24728488]; diflunisal [PMID 15117964]; diphenylacetic acid [PMID 15117964]; emodin [PMID 14557274]; entacapone [PMID 15802387]; equol [PMID 14557274]; estriol [PMID 15117964, 15502008]; estrone [PMID 15117964]; eugenol [PMID 14557274]; fenoprofen [PMID 15117964]; ferulic acid [PMID 15117964]; fisetin [PMID 14557274].
UGT1A7 controls consumption of flurbiprofen [PMID 15117964]; formononetin [PMID 14557274]; furosemide [PMID 15117964]; galangin [PMID 14557274]; genistein [PMID 14557274]; hydratropic acid [PMID 15117964]; ibuprofen [PMID 15117964]; indometacin [PMID 15117964, 15843492]; indoprofen [PMID 15117964]; irinotecan [PMID 15716465, 15833930, 17898154, 35930428]; isoliquiritigenin [PMID 14557274]; isovaleric acid [PMID 15117964]; kaempferol [PMID 14557274]; masoprocol [PMID 14557274]; mefenamic acid [PMID 15117964]; methyl salicylate [PMID 15117964]; mono(2-ethylhexyl) phthalate [PMID 27071666]; morin [PMID 14557274]; moxifloxacin [PMID 15769885]; ofloxacin [PMID 15769885]; ortho-vanillin [PMID 15117964]; paracetamol [PMID 8687483, 15117964, 15502008, 16258079]; pectolinarigenin [PMID 37797876]; phloretin [PMID 14557274]; plumbagin [PMID 14557274].
UGT1A7 controls consumption of puerarin [PMID 22648071]; quercetin [PMID 14557274, 15502008]; quinizarin [PMID 14557274]; raloxifene hydrochloride [PMID 23682072]; salicylic acid [PMID 15117964]; scopoletin [PMID 15802387]; trans-cinnamic acid [PMID 15117964]; vanillic acid [PMID 15117964]; vanillin [PMID 9264550, 15117964]; zearalenone [PMID 14557274].
UGT1A7 controls production of 4-methylumbelliferone beta-D-glucuronide [PMID 33290829].
UGT1A7 has its state changed by CYP2C9 [PMID 25393417, 25986145]; VKORC1 [PMID 25393417, 25986145].
UGT1A7 is affected by (+)-catechin [PMID 35868516]; 2,3,7,8-tetrachlorodibenzodioxine [PMID 15716479, 16054898, 16155002, 18178546, 19144771, 19692669 and 1 more]; 3-methylcholanthrene [PMID 19118567, 28601433]; 4-methylumbelliferone [PMID 26875642]; Benzo[k]fluoranthene [PMID 15566942]; Licochalcone A [PMID 26875642]; N(alpha)-methyl-L-tryptophan [PMID 31054353]; N-Nitrosopyrrolidine [PMID 32234424]; Nor-9-carboxy-delta9-THC [PMID 30521419]; Omeprazole [PMID 19118567]; aflatoxin B1 [PMID 27153756, 37164184]; amentoflavone [PMID 29470958]; belinostat [PMID 33290829]; benzo[a]pyrene [PMID 15566942, 32234424]; benzo[b]fluoranthene [PMID 15566942]; beta-naphthoflavone [PMID 19118567, 28601433]; caffeic acid [PMID 35868516]; chenodeoxycholic acid [PMID 27174168]; chlorogenic acid [PMID 35868516]; chrysene [PMID 15566942]; cisplatin [PMID 27392435]; dibenzo[a,l]pyrene [PMID 15566942]; diclofenac [PMID 33290829]; galangin [PMID 35063619]; kaempferol [PMID 35063619].
UGT1A7 is affected by morin [PMID 35063619]; myricetin [PMID 35063619]; obeticholic acid [PMID 27939613]; opicapone [PMID 35810997]; osimertinib [PMID 34044055]; p-Coumaric acid [PMID 35868516]; p-coumaric acid [PMID 35868516]; phenanthrene [PMID 15566942]; phloretin [PMID 35868516]; phlorizin [PMID 35868516]; pregnenolone 16alpha-carbonitrile [PMID 16155002, 19144771]; procyanidin B2 [PMID 35868516]; pyrene [PMID 15566942]; quercetin [PMID 35063619]; tetrahydropalmatine [PMID 20109541]; warfarin [PMID 25393417].